Regulator: A2/b1 integrin
Type: complex
Organism: Homo sapiens
Identifier: SIGNOR-C160
Members: ITGB1, ITGA2

Targets:
A2/b1 integrin (complex) up-regulates Cell_adhesion (phenotype) (indirect). PMID 25388208
A2/b1 integrin (complex) up-regulates the activity of PTK2 (indirect). PMID 15688067